inositol 2-monophosphate
Rattus norvegicus, Comparative Toxicogenomics Database, MeSH C047872

Effects on cell and tissue processes:
- [daidzein affects inositol metabolic process] which results in increased abundance of inositol 2-monophosphate, in Plasma (PMID 39954026)
